Pathway figure: Ferroptosis and Emerging Links to the Pathology of Neurodegenerative Diseases
Paper: Mechanisms of Ferroptosis and Emerging Links to the Pathology of Neurodegenerative Diseases. Yiyan Sun, et al. Front Aging Neurosci. 2022;14:904152. PMC9273851, F2
Text mining of the figure suggests these Homo sapiens genes: DHODH, KEAP1, GPX4, TFRC, FTL, DHFR, SLC7A11, GCH1, KLHL27

Caption: The regulation of ferroptosis. Multiple pathways inhibit ferroptosis by resisting oxidative distress and inhibiting lipid peroxidation, including systemXC–/GSH/GPX4 pathway, FSP1/CoQ10 pathway, GCH1/DHFR/BH4 pathway, DHODH/CoQ pathway, and p62/Keap1/Nrf2 pathway. (1) systemXC–/GSH/GPX4 pathway: systemXC– consists of SLC7A11 and SLC3A2 and is capable to exchange glutamate and cystine equally. Cystine is obtained from methionine through the Sulfur-transfer pathway and then converted to cysteine intracellularly to generate GSH. Selenoprotein GPX4 detects GSH, leading to the reduction of lipid hydroperoxides to lipid alcohols and the simultaneous oxidization of two GSH into oxidized GSSG. IPP, produced by the MVA pathway, transfers isopentyl groups to isopentyl transferases-catalyzed Sec-tRNA precursors which mediate the maturation of Sec-tRNAs responsible for Sec insertion into GPX4. (2) FSP1/CoQ10 pathway: FSP1 converts CoQ10 to CoQ10H2 using NAD(P)H, which quenches lipid free radicals generated by lipid peroxidation. Membrane-associated protein complex ESCRT-III regulates membrane regeneration through membrane germination and cleavage. FSP1 transported in the plasma membrane can resist ferroptosis by enrolling ESCRT-III to activate the membrane restore mechanism. (3) GCH1/DHFR/BH4 pathway: BH4 is a potent free radical scavenger that exerts antioxidant effects in cells. The interconversion between the oxidation and reduction forms of BH4 is controlled by two enzymes, GCH1 and DHFR. The synthesis of BH4 by GCH1 expression selectively prevents PUFA-PL depletion-induced membrane lipid remodeling. DHFR is an essential enzyme for BH4 regeneration, and its inhibition may synergize with GPX4 inhibitors to induce ferroptosis. BH4 can also quench ROS by promoting the synthesis of CoQ10. (4) DHODH/CoQ pathway: DHODH is an enzyme present on the inner surface of mitochondria that catalyzes substrates DHO to produce OA. DHODH cooperates with mitochondrial GPX4 to regulate mitochondrial ferroptosis by reducing CoQ to CoQH2 on the mitochondrial intima independently of the cytoplasmic GPX4 or FSP1 pathways. (5) p62/Keap1/Nrf2 pathway: Under oxidative distress conditions, p62 prevents the degradation of Nrf2 in the Keap1-CUL3-RBX1 E3 ubiquitin ligase complex. Nrf2 undergoes nuclear translocation and binds to ARE to initiate transcription of multiple cytoprotective genes against ferroptosis. Nrf2-mediated protein-DNA interaction regulates the expression of FTH, FTL, FPN, TfR, HO-1, and so on for controlling cellular iron metabolism, promoting SLC7A11 expression, and increasing the production of NADPH, GSH, and CoQ10 to enhance the antioxidant capacity of cells. α-TOH, α-tocopherol; ARE, antioxidant response element; BH2, dihydrobiopterin; BH4, tetrahydrobiopterin; CoQ, coenzyme Q; CoQ10, coenzyme Q10; CoQH2, reduced coenzyme Q; CUL3, cullin 3; DHFR, dihydrofolate reductase; DHO, dihydroorotate acid; DHODH, dihydroorotate dehydrogenase; ESCRT-III, endosome sorting complex; FTH, ferritin heavy chain; FTL, ferritin light chain; FSP1, ferroptosis suppressor protein 1; GCH1, GTP cyclohydrolase-1; GPX4, glutathione peroxidase 4; GSH, glutathione; GSSG, oxidized glutathione; GTP, guanosine triphosphate; HO-1, heme oxygenase 1; IPF, isopentenyl transferase; IPP, isopentenyl pyrophosphate; Keap1, KELCH-ECH-associated protein 1; MVA pathway, mevalonate Regulation pathway; NADH, reduced nicotinamide adenine dinucleotide; NAD(P)+, oxidized nicotinamide adenine dinucleotide (phosphate); NAD(P)H, reduced nicotinamide adenine dinucleotide (phosphate); Nrf2, nuclear factor 2-related erythroid factor 2; OA, orotate; RBX1, RING-box protein 1; Sec, selenocysteine; SLC3A2, solute carrier family 3 member 2; SLC7A11, solute carrier family 7 member 11; TFRC, transferrin receptor.
